SAFB: pathway-derived functional interactions
Reactome functional interaction network. Organism: Homo sapiens.

SAFB is acted on by [catalysis] PIAS1.
SAFB is acted on by [expression control] NRF1.
SAFB is functionally linked, without direction, to [same complex, shared input] ESR1.
SAFB is functionally linked, without direction, to [shared input] SUMO1, SUMO2, SUMO3, UBE2I.